A mathematical model

Component membrane
  values: V = -84.3801 millivolt, R = 8314 joule per kilomole kelvin, T = 310 kelvin, F = 96484.6 coulomb per mole, C = 1 microF per cm2, stim_start = 100 millisecond, stim_end = 9000 millisecond, stim_period = 1000 millisecond, stim_duration = 2 millisecond, stim_amplitude = -25.5 microA per cm2
  I_stim = {stim_amplitude if time >= stim_start and time <= stim_end and time - stim_start - floor((time - stim_start) / stim_period) * stim_period <= stim_duration; otherwise 0}
  d(V)/dtime = (-1) / C * (I_stim + i_Na + i_si + i_K + i_K1 + i_Kp + i_b)
Component fast_sodium_current
  values: g_Na = 23 milliS per cm2
  E_Na = R * T / F * ln(Nao / Nai)
  i_Na = g_Na * m^3 * h * j * (V - E_Na)
Component fast_sodium_current_m_gate
  values: m = 0.00171338
  alpha_m = 0.32 * (V + 47.13) / (1 - exp((-0.1) * (V + 47.13)))
  beta_m = 0.08 * exp((-V) / 11)
  d(m)/dtime = alpha_m * (1 - m) - beta_m * m
Component fast_sodium_current_h_gate
  values: h = 0.982661
  alpha_h = {0.135 * exp((80 + V) / (-6.8)) if V < -40; otherwise 0}
  beta_h = {3.56 * exp(0.079 * V) + 310000 * exp(0.35 * V) if V < -40; otherwise 1 / (0.13 * (1 + exp((V + 10.66) / (-11.1))))}
  d(h)/dtime = alpha_h * (1 - h) - beta_h * h
Component fast_sodium_current_j_gate
  values: j = 0.989108
  alpha_j = {((-127140) * exp(0.2444 * V) - 3.474e-05 * exp((-0.04391) * V)) * (V + 37.78) / (1 + exp(0.311 * (V + 79.23))) if V < -40; otherwise 0}
  beta_j = {0.1212 * exp((-0.01052) * V) / (1 + exp((-0.1378) * (V + 40.14))) if V < -40; otherwise 0.3 * exp((-2.535e-07) * V) / (1 + exp((-0.1) * (V + 32)))}
  d(j)/dtime = alpha_j * (1 - j) - beta_j * j
Component slow_inward_current
  E_si = 7.7 - 13.0287 * ln(Cai / 1)
  i_si = 0.09 * d * f * (V - E_si)
Component slow_inward_current_d_gate
  values: d = 0.00302126
  alpha_d = 0.095 * exp((-0.01) * (V - 5)) / (1 + exp((-0.072) * (V - 5)))
  beta_d = 0.07 * exp((-0.017) * (V + 44)) / (1 + exp(0.05 * (V + 44)))
  d(d)/dtime = alpha_d * (1 - d) - beta_d * d
Component slow_inward_current_f_gate
  values: f = 0.999968
  alpha_f = 0.012 * exp((-0.008) * (V + 28)) / (1 + exp(0.15 * (V + 28)))
  beta_f = 0.0065 * exp((-0.02) * (V + 30)) / (1 + exp((-0.2) * (V + 30)))
  d(f)/dtime = alpha_f * (1 - f) - beta_f * f
Component time_dependent_potassium_current
  values: PR_NaK = 0.01833
  g_K = 0.282 * sqrt(Ko / 5.4)
  E_K = R * T / F * ln((Ko + PR_NaK * Nao) / (Ki + PR_NaK * Nai))
  i_K = g_K * X * Xi * (V - E_K)
Component time_dependent_potassium_current_X_gate
  values: X = 0.0417603
  alpha_X = 0.0005 * exp(0.083 * (V + 50)) / (1 + exp(0.057 * (V + 50)))
  beta_X = 0.0013 * exp((-0.06) * (V + 20)) / (1 + exp((-0.04) * (V + 20)))
  d(X)/dtime = alpha_X * (1 - X) - beta_X * X
Component time_dependent_potassium_current_Xi_gate
  Xi = {2.837 * (exp(0.04 * (V + 77)) - 1) / ((V + 77) * exp(0.04 * (V + 35))) if V > -100; otherwise 1}
Component time_independent_potassium_current
  g_K1 = 0.6047 * sqrt(Ko / 5.4)
  E_K1 = R * T / F * ln(Ko / Ki)
  i_K1 = g_K1 * K1_infinity * (V - E_K1)
Component time_independent_potassium_current_K1_gate
  alpha_K1 = 1.02 / (1 + exp(0.2385 * (V - E_K1 - 59.215)))
  beta_K1 = (0.49124 * exp(0.08032 * (V + 5.476 - E_K1)) + 1 * exp(0.06175 * (V - (E_K1 + 594.31)))) / (1 + exp((-0.5143) * (V - E_K1 + 4.753)))
  K1_infinity = alpha_K1 / (alpha_K1 + beta_K1)
Component plateau_potassium_current
  values: g_Kp = 0.0183 milliS per cm2
  E_Kp = E_K1
  Kp = 1 / (1 + exp((7.488 - V) / 5.98))
  i_Kp = g_Kp * Kp * (V - E_Kp)
Component background_current
  values: E_b = -59.87 millivolt, g_b = 0.03921 milliS per cm2
  i_b = g_b * (V - E_b)
Component ionic_concentrations
  values: Nao = 140 millimolar, Nai = 18 millimolar, Ki = 145 millimolar, Ko = 5.4 millimolar
Component intracellular_calcium_concentration
  values: Cai = 0.000179488 millimolar
  d(Cai)/dtime = (-0.0001) / 1 * i_si + 0.07 * (0.0001 - Cai)

This is Luo-Rudy Mammalian Ventricular Model I 1991 (CellML model, repository ModelEngineering/ExplorerSB).

Publication: PMID 1709839

This model has been curated and unit checked and is known to replicate the published results in OpenCell and COR.
In 1991, Ching-hsing Luo and Yoram Rudy published a mathematical model of the ventricular cardiac action potential. This original model is the first of the two Luo-Rudy models, and it has subsequently come to be known as the Luo-Rudy I model. It is a significant update of the Beeler-Reuter mammalian ventricular model (1977) (see the figure below), and like the the Beeler-Reuter model, the Luo-Rudy I model uses Hodgkin-Huxley type equations to calculate ionic currents.
The complete original paper reference is cited below:
A Model of the Ventricular Cardiac Action Potential - Depolarisation, Repolarisation and Their Interaction, Ching-hsing Luo and Yoram Rudy, 1991 Circulation Research, 68, 1501-1526. PubMed ID: 1709839